thyroid hormone biosynthesis

Organisms with evidence: Sus scrofa, Homo sapiens, Mus musculus
Source: MetaCyc

Reaction steps:
1. a [thyroglobulin]-L-tyrosine + iodide + hydrogen peroxide + H+ => a [thyroglobulin]-3-iodotyrosine + 2 H2O (EC 1.11.1.8; RXN-10468)
   enzyme: [thyroglobulin]-3-iodotyrosine synthase [Sus scrofa], encoded by TPO (P09933)
2. a [thyroglobulin]-3-iodotyrosine + iodide + hydrogen peroxide + H+ => a [thyroglobulin]-3,5-diiodotyrosine + 2 H2O (EC 1.11.1.8; RXN-10469)
   enzyme: [thyroglobulin]-3,5-diiodotyrosine synthase [Sus scrofa], encoded by TPO (P09933); cofactors: heme b; inhibited by N-ethylmaleimide, L-ascorbate, glutathione, methimazole, 4-aminobenzoate, phloroglucinol, thiocyanate, thiourea, p-chloromercuribenzoate, 2-thiouracil, iodoacetate, sulfathiazole, hydrogen cyanide, azide, 3-amino-1,2,4-triazole, resorcinol
3. a [thyroglobulin]-3-iodotyrosine + a [thyroglobulin]-3,5-diiodotyrosine + hydrogen peroxide => a [thyroglobulin]-triiodothyronine + a [thyroglobulin]-aminoacrylate + 2 H2O (EC 1.11.1.8; RXN-10470)
   enzyme: [thyroglobulin]-triiodothyronine synthase [Sus scrofa], encoded by TPO (P09933)
   follows step 1
4. a [thyroglobulin]-triiodothyronine + H2O => 3,5,3'-triiodo-L-thyronine + [unspecified degradation products] (RXN-10474)
   enzyme: [thyroglobulin]-3,5,3'-triiodo-L-thyronine hydrolase [Homo sapiens], encoded by CTSD (P07339); inhibited by pepstatin A
   enzyme: [thyroglobulin]-3,5,3'-triiodo-L-thyronine hydrolase [Mus musculus], encoded by Ctsk (P55097), Ctsb (P10605)
   enzyme: [thyroglobulin]-3,5,3'-triiodo-L-thyronine hydrolase [Mus musculus], encoded by Ctsl1 (P06797); located in lysosome
5. 2 [thyroglobulin]-3,5-diiodotyrosine + hydrogen peroxide => a [thyroglobulin]-L-thyroxine + a [thyroglobulin]-aminoacrylate + 2 H2O (EC 1.11.1.8; RXN-10471)
   enzyme: [thyroglobulin]-L-thyroxine synthase [Sus scrofa], encoded by TPO (P09933)
   follows step 2
6. a [thyroglobulin]-L-thyroxine + H2O => L-thyroxine + [unspecified degradation products] (RXN-10477)
   enzyme: [thyroglobulin]-L-thyroxine hydrolase [Mus musculus], encoded by Ctsk (P55097), Ctsb (P10605)
   enzyme: [thyroglobulin]-L-thyroxine hydrolase [Mus musculus], encoded by Ctsl1 (P06797); located in lysosome

Genes (5): TPO, CTSD, Ctsk, Ctsb, Ctsl1

Identifier: PWY-6241
Pathway class: Hormone, Neurotransmitter, and Signaling Molecule Biosynthesis
Expected taxonomic range: Vertebrata
Key reactions: [thyroglobulin]-L-thyroxine synthase; [thyroglobulin]-triiodothyronine synthase; [thyroglobulin]-3,5-diiodotyrosine synthase; [thyroglobulin]-3-iodotyrosine synthase
